MNXR184788: tRNA-guanosine(34) preQ1 transglycosylase

Reaction: queuine (MNXM1104274) + a guanine1207 in 16S rRNA (MNXM14033) = tRNAs-Asp-with-queuosine (MNXM722287) + guanine (MNXM733114)
Mass and charge balanced.
Compounds:
- queuine (MNXM1104274; chebi:17433), C12H15N5O3, charge 0, SMILES NC1=NC2=C(C(=O)N1)C(CN[C@H]1C=C[C@H](O)[C@@H]1O)=CN2
- a guanine1207 in 16S rRNA (MNXM14033; metacycM:16S-rRNA-guanine-1207), C10H11N5O11P2*2, charge -2, SMILES [*]OP(=O)([O-])OC[C@H]1O[C@@H](N2C=NC3=C2N=C(N)NC3=O)[C@H](O)[C@@H]1OP(=O)([O-])O[*]
- tRNAs-Asp-with-queuosine (MNXM722287; seedM:cpd28597), C17H21N5O13P2*2, charge -2, SMILES [*]OP(=O)([O-])OC[C@H]1O[C@@H](N2C=C(CNC3C=C[C@H](O)[C@@H]3O)C3=C2N=C(N)NC3=O)[C@H](O)[C@@H]1OP(=O)([O-])O[*]
- guanine (MNXM733114; chebi:16235), C5H5N5O, charge 0, SMILES NC1=NC2=C(N=CN2)C(=O)N1
EC numbers: 2.4.2.29 (tRNA-guanosine(34) preQ1 transglycosylase)

The same reaction in each source database:
- ModelSEED rxn42771: Base Q + 16S-rRNA-guanine-1207 = Guanine + tRNAs-Asp-with-queuosine
